1-palmitoyl-2-acyl-sn-glycero-3-phosphocholine:KDO2-lipid-A palmitoyltransferase
KEGG reaction R12211

Equation:
Palmitoylphosphatidylcholine + KDO2-lipid A <=> 2-Acyl-sn-glycero-3-phosphocholine + C16-KDO2-lipid A

Compounds:
  Palmitoylphosphatidylcholine (C03889, C25H49NO8PR)
  2-Acyl-sn-glycero-3-phosphocholine (C04233, C9H20NO7PR)
  KDO2-lipid A (C06026, C110H202N2O39P2)
  C16-KDO2-lipid A (C21993, C126H232N2O40P2)

Substrate-product pairs:
  KDO2-lipid A / C16-KDO2-lipid A (RC00037)
  Palmitoylphosphatidylcholine / 2-Acyl-sn-glycero-3-phosphocholine (RC00041)

Pathways:
  Lipopolysaccharide biosynthesis (map00540)

Enzymes:
  lipid IVA palmitoyltransferase (EC 2.3.1.251)

Orthologs:
  lipid IVA palmitoyltransferase (pagP, crcA, K12973): E. coli pagP
